A human disease entry

## Genes
  SLC26A2 (solute carrier family 26 member 2)

Name of this disease: Achondrogenesis type IB
KEGG disease H02065
Also called: Achondrogenesis, Fraccaro type
Category: Congenital malformation

Achondrogenesis type IB (ACG-IB) is an autosomal recessive chondrodysplasia characterized by extremely poor skeletal development and perinatal death. ACG-IB is caused by mutations in the solute carrier family 26 sulphate transporter, member 2 gene (SLC26A2).

## Classification
  Human diseases in ICD-11 classification > 20 Developmental anomalies > Multiple developmental anomalies or syndromes > LD24  Syndromes with skeletal anomalies as a major feature

## Cross-references
  ICD-11: LD24.50
  MeSH: C536016
  OMIM: 600972

## References
  Corsi A et al. Achondrogenesis type IB: agenesis of cartilage interterritorial matrix as the link between gene defect and pathological skeletal phenotype. Arch Pathol Lab Med 125:1375-8 (2001) doi:10.1043/0003-9985(2001)125<1375:ATI>2.0.CO;2
  Superti-Furga A et al. Achondrogenesis type IB is caused by mutations in the diastrophic dysplasia sulphate transporter gene. Nat Genet 12:100-2 (1996) PMID:8528239
